MNXR160636: Phosphatidate cytidylyltransferase (L. major)

Reaction: CDP diacylglycerol L major (MNXM1092058) + 100 diphosphate (MNXM11) = Phosphatidate (MNXM1093594) + 100 CTP (MNXM1103718)
Not balanced or not checked.

The same reaction in each source database:
- BiGG PHCYT_LM (Phosphatidate cytidylyltransferase (L. major)): Diphosphate + 0.01 CDP diacylglycerol  L major  C4740H8024N300O1500P200 = CTP C9H12N3O14P3 + H+ + 0.01 Phosphatidate C3840H6824O800P100
- BiGG PHCYTm_LM (Phosphatidate cytidylyltransferase (L. major)): Diphosphate + 0.01 CDP diacylglycerol  L major  C4740H8024N300O1500P200 = CTP C9H12N3O14P3 + H+ + 0.01 Phosphatidate C3840H6824O800P100
